Aminosugar metabolism in Homo sapiens
Subsystem of Recon3D, a genome-scale metabolic model of Homo sapiens, version 3.01. It holds 34 reactions and 31 genes.

1. N-Acetylgalactosamine Kinase (ACGALK), EC 2.7.1.157, 2.7.1.162
   ATP + N-Acetyl-D-Galactosamine -> H+ + ADP + N-Acetyl-D-Galactosamine 1-Phosphate  (cytosol)

2. UDP-N-Acetylgalactosamine Diphosphorylase (UAGALDP), EC 2.7.7.83
   H+ + N-Acetyl-D-Galactosamine 1-Phosphate + Uridine-5'-TrIphosphate -> Diphosphate + Uridine-5'-Diphosphate-N-Acetyl-D-Galactosamine  (cytosol)

3. UDP-N-Acetylglucosamine 4-Epimerase (UAG4E), EC 5.1.3.7
   Uridine-5'-Diphosphate-N-Acetyl-Alpha-D-Glucosamine <-> Uridine-5'-Diphosphate-N-Acetyl-D-Galactosamine  (cytosol)
   Genes: GALE or GALE

4. N-Acetylgalactosamine Kinase (ITP) (ACGALK2)
   N-Acetyl-D-Galactosamine + Iinosine-5'-Triphosphate -> H+ + N-Acetyl-D-Galactosamine 1-Phosphate + Inosine-5'-Diphosphate  (cytosol)

5. N-Acetylneuraminate 9-Phosphate Pyruvate-Lyase (Pyruvate-Phosphorylating) (ACNAM9PL2), EC 2.5.1.56
   H2O + Phosphoenolpyruvate + D-Mannose 6-Phosphate -> Orthophosphate + 2-Keto-3-Deoxy-D-Glycero-D-Galactononic Acid 9-Phosphate  (cytosol)
   Genes: NANS
   Evidence: PMID 10749855
   Note: EC-2.5.1.56 NCD

6. 2-Keto-3Deoxy-D-Glycero-D-Galactononic Acid Phosphohydrolase (KDNH)
   H2O + 2-Keto-3-Deoxy-D-Glycero-D-Galactononic Acid 9-Phosphate -> Orthophosphate + 2-Keto-3-Deoxy-D-Glycero-D-Galactononic Acid  (cytosol)

7. Chitinase (CHTNASE), EC 3.2.1.14
   2 H2O + Chitin -> 3 N-Acetyl-D-Glucosamine  (cytosol)
   Genes: CHIA or MANSC1 or CHIT1
   Evidence: PMID 11085997

8. N-Acetylglucosamine Kinase (ACGAMK), EC 2.7.1.59
   ATP + N-Acetyl-D-Glucosamine -> H+ + ADP + N-Acetyl-D-Glucosamine 6-Phosphate  (cytosol)
   Genes: NAGK
   Evidence: PMID 10824116

9. Phosphoacetylglucosamine Mutase (ACGAMPM), EC 5.4.2.3
   N-Acetyl-D-Glucosamine 6-Phosphate <-> N-Acetyl-D-Glucosamine 1-Phosphate  (cytosol)
   Genes: PGM3
   Evidence: PMID 11004509

10. UDP-N-Acetylglucosamine Diphosphorylase (UAGDP), EC 2.7.7.23
   H+ + N-Acetyl-D-Glucosamine 1-Phosphate + Uridine-5'-TrIphosphate -> Diphosphate + Uridine-5'-Diphosphate-N-Acetyl-Alpha-D-Glucosamine  (cytosol)
   Genes: UAP1 or UAP1L1
   Evidence: PMID 9603950

11. UDP-N-Acetyl-D-Glucosamine 2-Epimerase (Hydrolysis) (UAG2EMAi), EC 5.1.3.14
   H2O + Uridine-5'-Diphosphate-N-Acetyl-Alpha-D-Glucosamine -> H+ + Uridine Diphosphate + N-Acetyl-D-Mannosamine  (cytosol)
   Genes: GNE
   Evidence: PMID 10330343, 10431835

12. N-Acetylneuraminate Lyase (Reversible) (ACNMLr), EC 4.1.3.3
   N-Acetylneuraminate <-> Pyruvate + N-Acetyl-D-Mannosamine  (cytosol)

13. N-Acetyl-D-Mannosamine Kinase (AMANK), EC 2.7.1.60
   ATP + N-Acetyl-D-Mannosamine -> H+ + ADP + N-Acetyl-D-Mannosamine 6-Phosphate  (cytosol)
   Genes: GNE or NAGK
   Evidence: PMID 10330343, 10431835, 11308027
   Note: JLR - Kegg R02705

14. N-Acetylneuraminate 9-Phosphate Pyruvate-Lyase (Pyruvate-Phosphorylating) (ACNAM9PL), EC 2.5.1.56
   H2O + N-Acetyl-D-Mannosamine 6-Phosphate + Phosphoenolpyruvate -> Orthophosphate + N-Acetylneuraminate 9-Phosphate  (cytosol)
   Genes: NANS
   Evidence: PMID 10749855
   Note: EC-2.5.1.56 NCD

15. N-Acetylneuraminate 9-Phosphate Phosphohydrolase (ACNAMPH), EC 3.1.3.29
   H2O + N-Acetylneuraminate 9-Phosphate -> Orthophosphate + N-Acetylneuraminate  (cytosol)
   Genes: NANP or ACP5 or ACP6

16. CMP Sialic Acid Synthase (CMPSAS), EC 2.7.7.43
   N-Acetylneuraminate + Cytidine-5'-Triphosphate -> Diphosphate + Cytidine-5'-Monophosphate-N-Acetyl-Beta-Neuraminate  (cytosol)
   Genes: CMAS
   Evidence: PMID 9689047

17. N-Acetylneuraminate, Ferrocytochrome-B5:Oxygen Oxidoreductase (N-Acetyl-Hydroxylating) (HMR_4531), EC 1.14.18.2
   Oxygen + H+ + NADH + N-Acetylneuraminate -> H2O + NAD+ + NeuNGc  (cytosol)
   Evidence: PMID 11522391, 12192086

18. N-Acetylglucosamine 2-Epimerase (ACGAM2E), EC 5.1.3.8
   N-Acetyl-D-Glucosamine <-> N-Acetyl-D-Mannosamine  (cytosol)
   Genes: RENBP
   Evidence: PMID 12499362

19. N-Acetylglucosamine-6-Phosphate Deacetylase (AGDC), EC 3.5.1.25
   H2O + N-Acetyl-D-Glucosamine 6-Phosphate -> D-Glucosamine-6-Phosphate + Acetate  (cytosol)
   Genes: AMDHD2
   Note: acetylglucosamine phosphate deacetylase; acetylaminodeoxyglucosephosphate acetylhydrolase; 2-acetamido-2-deoxy-D-glucose-6-phosphate amidohydrolase

20. N-Acetylglucosamine-6-Phosphate Synthase (ACGAM6PSi), EC 2.3.1.4
   Acetyl Coenzyme A + D-Glucosamine-6-Phosphate -> H+ + CoA + N-Acetyl-D-Glucosamine 6-Phosphate  (cytosol)
   Genes: GNPNAT1

21. Glucosamine-6-Phosphate Deaminase (G6PDA), EC 3.5.99.6
   H2O + D-Glucosamine-6-Phosphate -> Ammonium + D-Fructose 6-Phosphate  (cytosol)
   Genes: GNPDA2 or GNPDA1
   Evidence: PMID 9714720
   Note: Previously EC 5.3.1.10

22. Glutamine-Fructose-6-Phosphate Transaminase (GF6PTA), EC 2.6.1.16
   L-Glutamine + D-Fructose 6-Phosphate -> L-Glutamate + D-Glucosamine-6-Phosphate  (cytosol)
   Genes: GFPT1 or GFPT2
   Evidence: PMID 10198162, 11842094, 1460020

23. Chitinase, Extracellular (CHTNASEe), EC 3.2.1.14
   2 H2O + Chitin -> 3 N-Acetyl-D-Glucosamine  (extracellular space)
   Genes: CHIA
   Evidence: PMID 11085997

24. CMP Sialic Acid Synthase, Nuclear (CMPSASn), EC 2.7.7.43
   N-Acetylneuraminate + Cytidine-5'-Triphosphate -> Cytidine-5'-Monophosphate-N-Acetyl-Beta-Neuraminate + Diphosphate  (nucleus)
   Genes: CMAS
   Evidence: PMID 9689047

25. Hexokinase (D-Glucosamine:ATP) (HEX10), EC 2.7.1.1
   ATP + D-Glucosamine -> H+ + ADP + D-Glucosamine-6-Phosphate  (cytosol)
   Genes: GCK or HK2 or HK1 or GCK or HKDC1 or HK1 or GCK or HK1 or HK1 or HK3 or HK1
   Note: D-Glucose, D-mannose, D-fructose, sorbitol and D-glucosamine can act as acceptors; ITP and dATP can act as donors. The liver isoenzyme has sometimes been called glucokinase.

26. UDP-N-Acetyl-D-Glucosamine 2-Epimerase (r0113), EC 5.1.3.14
   H2O + Uridine-5'-Diphosphate-N-Acetyl-Alpha-D-Glucosamine -> H+ + Uridine Diphosphate + N-Acetyl-D-Mannosamine  (endoplasmic reticulum)
   Genes: GNE
   Evidence: PMID 10431835, 15748884, 3740419, 4337336, 5063602, 5417402, 9305887, 9305888

27. Hexokinase (r0363), EC 2.7.1.1
   Iinosine-5'-Triphosphate + D-Glucosamine -> H+ + Inosine-5'-Diphosphate + D-Glucosamine-6-Phosphate  (cytosol)
   Genes: HK1 or HK2 or HK3
   Evidence: PMID 16906315, 7061426, 7150652, 8717435

28. Hexokinase (r0364), EC 2.7.1.1
   Deoxyadenosine Triphosphate + D-Glucosamine -> H+ + D-Glucosamine-6-Phosphate + Deoxyadenosine Diphosphate  (cytosol)
   Genes: HK1 or HK2 or HK3
   Evidence: PMID 16906315, 7061426, 7150652, 8717435

29. GDP-L-Fucose:NADP+ 4-Oxidoreductase (3, 5-Epimerizing) (r0782), EC 1.1.1.271
   H+ + NADH + Guanosine-5'-Diphosphate-4-Dehydro-6-Deoxy-Alpha-D-Mannose -> NAD+ + Guanosine-5'-Diphosphate-L-Fucose  (cytosol)
   Genes: GFUS
   Evidence: PMID 10410995, 2428310, 9603974

30. Chitinase (r1374)
   H2O + 2 Chitin -> 3 Chitobiose  (extracellular space)
   Genes: CHIT1 or CHIA
   Evidence: PMID 17267599

31. Transport Reaction (r1375)
   Chitobiose [extracellular space] -> Chitobiose [lysosome]
   Evidence: PMID 17267599

32. Beta-N-Acetylhexosaminidase (r0013), EC 3.2.1.52
   H2O + Chitobiose -> 2 N-Acetyl-D-Glucosamine  (lysosome)
   Genes: HEXB and OGA and HEXA
   Evidence: PMID 10481922, 2423070, 6219664, 758959

33. UDP-D-Glucuronate Carboxy-Lyase (UDP-D-Xylose-Forming) (HMR_4124), EC 4.1.1.35
   H+ + Uridine-5'-Diphosphate-Glucuronate -> CO2 + Uridine-5'-Diphosphate-Alpha-D-Xylose  (endoplasmic reticulum)
   Genes: UXS1
   Evidence: PMID 11877387

34. DTDPglucose 4-Epimerase (HMR_7698), EC 5.1.3.2
   Deoxythymidine-5'-Phosphate-D-galactose <-> Deoxythymidine-5'Diphosphate-Glucose  (cytosol)
   Genes: GALE